Archaeosine-tRNA biosynthesis in Methanococcus maripaludis (strain DSM 14266 / JCM 13030 / NBRC 101832 / S2 / LL)

Class: tRNA modification

Member: tRNA-guanine(15) transglycosylase, gene tgtA (MMP0610), UniProt Q6LZL5, EC 2.4.2.48
  guanosine(15) in tRNA + 7-cyano-7-carbaguanine = 7-cyano-7-carbaguanosine(15) in tRNA + guanine [RHEA:43164]
  Cofactors: Zn(2+)
  Function: Exchanges the guanine residue with 7-cyano-7-deazaguanine (preQ0) at position 15 in the dihydrouridine loop (D-loop) of archaeal tRNAs.
  Evidence for the pathway: by sequence model
